MNXR134723: R06700

Reaction: tetracenomycin F1 (MNXM1371568) = tetracenomycin D3 (MNXM4113)
Not balanced or not checked.

The same reaction in each source database:
- ModelSEED rxn04532 (R06700): Tetracenomycin F1 = Tetracenomycin D3
